Possible Homo sapiens genes, matched automatically to the figure's text: MICE, PC, TG, LOX

Caption: Overall metabolic pathways altered in systemic (plasma) and lung tissue of OVA-induced asthma mice after BS012 administration. Red arrows indicate significant changes between the OVA-induced group and the control group, while blue arrows denote significant changes between the BS012 treated group and the OVA-induced group
Paper: Phytotherapeutic BS012 and Its Active Component Ameliorate Allergic Asthma via Inhibition of Th2-Mediated Immune Response and Apoptosis. Siqi Zhang, et al. Biomol Ther (Seoul). 2024 Nov 1;32(6). PMC11535288, F7
Pathway figure: Overall metabolic pathways altered in systemic (plasma) and lung tissue of OVA-induced asthma mice after BS012 administration
